Reaction: 1-O-(2-Acetamido-2-deoxy-alpha-D-glucopyranosyl)-1D-myo-inositol 3-phosphate (MNXM1093217) + H2O (WATER) = 1D-myo-inositol 2-acetamido-2-deoxy-alpha-D-glucopyranoside (MNXM732396) + phosphate (MNXM9)
Not balanced or not checked.
Compounds:
- 1-O-(2-Acetamido-2-deoxy-alpha-D-glucopyranosyl)-1D-myo-inositol 3-phosphate (MNXM1093217; biggM:iacgam3p)
- H2O (WATER; mnx:WATER), H2O, charge 0, SMILES [H]O[H]
- 1D-myo-inositol 2-acetamido-2-deoxy-alpha-D-glucopyranoside (MNXM732396; chebi:52442), C14H25NO11, charge 0, SMILES CC(=O)N[C@H]1[C@@H](O[C@@H]2[C@H](O)[C@H](O)[C@@H](O)[C@H](O)[C@H]2O)O[C@H](CO)[C@@H](O)[C@@H]1O
- phosphate (MNXM9; chebi:43474), HO4P, charge -2, SMILES [H]OP(=O)([O-])[O-]

The same reaction in each source database:
- BiGG: 2 H+ + Phosphate + 1D-myo-inositol 2-Acetamido-2-deoxy-D-glucopyranoside = H2O H2O + 1-O-(2-Acetamido-2-deoxy-alpha-D-glucopyranosyl)-1D-myo-inositol 3-phosphate

Names: MNXR21171

Source identifiers: BiGG NAGINS
MetaNetX MNXR159755
